Reaction: isoleucine 2-epimerase
KEGG reaction R11078

Equation:
L-Isoleucine <=> D-allo-Isoleucine

Compounds:
L-Isoleucine (C00407, C6H13NO2)
D-allo-Isoleucine (C21092, C6H13NO2)

Substrate-product pairs:
L-Isoleucine / D-allo-Isoleucine (RC03345)

Enzymes:
isoleucine 2-epimerase (EC 5.1.1.21)

Cross-references:
RHEA: 45563
